Curated chemical-gene interactions, Comparative Toxicogenomics Database
Organism: Bos taurus

Interactions in context:
- the compound promotes the reaction [Acrolein affects the metabolism of ALB protein] (PMID 14565760)

Compound: triethanolamine (MeSH C009546)
